One subsystem of  (BioModels MODEL2408040001), a genome-scale metabolic model of an unnamed organism: 37 reactions and 46 genes.

- 2-Oxoglutarate + N2-Acetyl-L-ornithine <-> L-Glutamate + N-Acetyl-L-glutamate 5-semialdehyde in the cytoplasm. acetylornithine transaminase (EC 2.6.1.11), encoded by SCO1577.
- NADP+ + Phosphate + N-Acetyl-L-glutamate 5-semialdehyde <-> NADPH + H+ + N-Acetyl-L-glutamyl 5-phosphate in the cytoplasm. N-acetyl-g-glutamyl-phosphate reductase (EC 1.2.1.38), encoded by SCO1580.
- Acetyl-CoA + L-Glutamate -> CoA + H+ + N-Acetyl-L-glutamate in the cytoplasm. N-acetylglutamate synthase (EC 2.3.1.1), encoded by SCO1579 or SCO3376.
- ATP + N-Acetyl-L-glutamate -> ADP + N-Acetyl-L-glutamyl 5-phosphate in the cytoplasm. acetylglutamate kinase (EC 2.7.2.8), encoded by SCO1578.
- L-Glutamate + N2-Acetyl-L-ornithine <-> N-Acetyl-L-glutamate + Ornithine in the cytoplasm. ornithine transacetylase (EC 2.3.1.35), encoded by SCO1579.
- Carbamoyl phosphate + Ornithine -> H+ + Phosphate + L-Citrulline in the cytoplasm. ornithine carbamoyltransferase (irreversible) (EC 2.1.3.3), encoded by SCO5976.
- L-Aspartate + ATP + L-Citrulline -> H+ + AMP + Diphosphate + N(omega)-(L-Arginino)succinate in the cytoplasm. argininosuccinate synthase (EC 6.3.4.5), encoded by SCO7036.
- N(omega)-(L-Arginino)succinate <-> L-Arginine + Fumarate in the cytoplasm. argininosuccinate lyase (EC 4.3.2.1), encoded by SCO1570.
- H2O + L-Arginine -> Ammonium + L-Citrulline in the cytoplasm. Arginine Deiminase (EC 3.5.3.6), encoded by SCO0613 or SCO5975.
- H+ + Ornithine -> CO2 + Putrescine in the cytoplasm. Ornithine Decarboxylase (EC 4.1.1.17), encoded by SCO6035.
- 2-Oxoglutarate + Putrescine -> L-Glutamate + 4-Aminobutanal in the cytoplasm. Putrescine Transaminase (EC 2.6.1.29), encoded by SCO1284.
- H2O + NAD+ + 4-Aminobutanal -> 2 H+ + NADH + 4-Aminobutanoate in the cytoplasm. Aminobutyraldehyde dehydrogenase (EC 1.2.1.19), encoded by SCO5657 or SCO5666.
- 2-Oxoglutarate + 4-Aminobutanoate -> L-Glutamate + Succinic semialdehyde in the cytoplasm. 4-aminobutyrate transaminase (EC 2.6.1.19), encoded by SCO5676 or SCO7034.
- L-Glutamate + ATP -> ADP + L-Glutamate 5-phosphate in the cytoplasm. glutamate 5-kinase (EC 2.7.2.11), encoded by SCO2587.
- NADPH + H+ + L-Glutamate 5-phosphate -> NADP+ + Phosphate + L-Glutamate 5-semialdehyde in the cytoplasm. glutamate-5-semialdehyde dehydrogenase (EC 1.2.1.41), encoded by SCO2585.
- L-Glutamate 5-semialdehyde -> H+ + H2O + 1-Pyrroline-5-carboxylate in the cytoplasm. L-glutamate 5-semialdehyde dehydratase (spontaneous), spontaneous (no gene).
- 2 H2O + NAD+ + 1-Pyrroline-5-carboxylate -> H+ + NADH + L-Glutamate in the cytoplasm. 1-pyrroline-5-carboxylate dehydrogenase (EC 1.5.1.12), encoded by SCO5520.
- NADPH + 2 H+ + 1-Pyrroline-5-carboxylate -> NADP+ + L-Proline in the cytoplasm. pyrroline-5-carboxylate reductase (EC 1.5.1.2), encoded by SCO3337.
- L-Proline + FAD -> H+ + 1-Pyrroline-5-carboxylate + FADH2 in the cytoplasm. Proline dehydrogenase (EC 1.5.99.8), no gene assigned.
- H2O + NAD+ + L-Glutamate 5-semialdehyde -> 2 H+ + NADH + L-Glutamate in the cytoplasm. L-Glutamate 5-semialdehyde:NAD+ oxidoreductase (EC 1.5.1.12), encoded by SCO5520.
- NADP+ + H2O + Succinic semialdehyde -> NADPH + 2 H+ + Succinate in the cytoplasm. succinate-semialdehyde dehydrogenase (NADP) (EC 1.2.1.16), encoded by SCO1204 or SCO4780 or SCO7035.
- 2-Oxoglutarate + Ornithine -> L-Glutamate + L-Glutamate 5-semialdehyde in the cytoplasm. ornithine transaminase (EC 2.6.1.13), encoded by SCO1223.
- H+ + S-Adenosyl-L-methionine -> CO2 + S-Adenosylmethioninamine in the cytoplasm. adenosylmethionine decarboxylase (EC 4.1.1.50), no gene assigned.
- S-Adenosylmethioninamine + 1,5-Diaminopentane -> H+ + 5-Methylthioadenosine + N-3-aminopropyl-1,5-diaminopentane in the cytoplasm. aminopropylcadaverine synthase (EC 2.5.1.16), encoded by SCO3655 or SCO2455.
- H2O + 5-Methylthioadenosine -> Adenine + 5-Methylthio-D-ribose in the cytoplasm. methylthioadenosine nucleosidase (EC 3.2.2.16), encoded by SCO5431.
- H2O + Agmatine -> Ammonium + N-Carbamoylputrescine in the cytoplasm. agmatine deiminase (EC 3.5.3.12), encoded by SCO5527.
- 2 H+ + H2O + N-Carbamoylputrescine -> CO2 + Ammonium + Putrescine in the cytoplasm. N-carbamoylputrescine amidase (EC 3.5.1.53), encoded by SCO6414.
- H2O + Agmatine -> Putrescine + Urea in the cytoplasm. agmatinase (EC 3.5.3.11), encoded by SCO2770.
- 2 H+ + H2O + Urea -> CO2 + 2 Ammonium in the cytoplasm. urease (EC 3.5.1.5), encoded by (SCO1234 and SCO1235 and SCO1236) or (SCO5525 and SCO5526).
- H2O + L-Prolinylglycine -> Glycine + L-Proline in the cytoplasm. aminopeptidase (pro-gly) (EC 3.4.11.2), encoded by SCO2018 or SCO2635 or SCO2643.
- H2O + 2 ATP + L-Glutamine + Bicarbonate -> 2 H+ + L-Glutamate + 2 ADP + Phosphate + Carbamoyl phosphate in the cytoplasm. carbamoyl-phosphate synthase (glutamine-hydrolysing) (EC 6.3.5.5), encoded by SCO1483 and SCO1484.
- NADPH + 2 H+ + L-1-Pyrroline-3-hydroxy-5-carboxylate -> NADP+ + trans-4-Hydroxy-L-proline in the cytoplasm. L-hydroxyproline reductase (NADP) (EC 1.5.1.2), encoded by SCO3337.
- 2 H2O + NAD+ + L-1-Pyrroline-3-hydroxy-5-carboxylate -> H+ + NADH + L-erythro-4-Hydroxyglutamate in the cytoplasm. L-1-pyrroline-3-hydroxy-5-carboxylate dehydrogenase (EC 1.5.1.12), encoded by SCO5520.
- 2-Oxoglutarate + L-erythro-4-Hydroxyglutamate -> L-Glutamate + 4-Hydroxy-2-oxoglutarate in the cytoplasm. L-erythro-4-Hydroxyglutamate:2-oxoglutarate aminotransferase (EC 2.6.1.1), encoded by SCO4645 or SCO3658.
- 4-Hydroxy-2-oxoglutarate <-> Pyruvate + Glyoxylate in the cytoplasm. 2-dehydro-3-deoxy-phosphogluconate aldolase (EC 4.1.2.16), encoded by SCO0852 or SCO2298 or SCO3473 or SCO3495.
- H+ + H2O + L-1-Pyrroline-3-hydroxy-5-carboxylate <-> L-4-Hydroxyglutamate semialdehyde in the cytoplasm. L-1-Pyrroline-3-hydroxy-5-carboxylate spontaneous conversion to L-4-Hydroxyglutamate semialdehyde, spontaneous (no gene).
- H2O + NAD+ + L-4-Hydroxyglutamate semialdehyde -> 2 H+ + NADH + L-erythro-4-Hydroxyglutamate in the cytoplasm. L-4-hydroxyglutamate semialdehyde dehydrogenase (EC 1.5.1.12), encoded by SCO5520.

Subsystem: Arginine and Proline Metabolism